Reaction: 2,5,7,4'-Tetrahydroxyisoflavanone <-> H2O + Genistein (SABIO-RK)

Glycine max: 2-hydroxyisoflavanone dehydratase (EC 4.2.1.105), HIDH (Q5NUF3). Source: Molecular and biochemical characterization of 2-hydroxyisoflavanone dehydratase. Involvement of carboxylesterase-like proteins in leguminous isoflavone biosynthesis (PMID 15734910).
  2,5,7,4'-Tetrahydroxyisoflavanone => Genistein + H2O; rate law Michaelis-Menten; recombinant; pH 7.5, 30 °C; concentration(2,5,7,4'-Tetrahydroxyisoflavanone) 1e-05 to 0.0002 M, kcat/Km(2,5,7,4'-Tetrahydroxyisoflavanone) 1.06e+05 M^-1 s^-1, kcat 18.1 s^-1, concentration(unknown compound) 0.0164 mg/ml, Km(2,5,7,4'-Tetrahydroxyisoflavanone) 0.00017 M
Glycyrrhiza echinata: 2-hydroxyisoflavanone dehydratase (EC 4.2.1.105).
  2,5,7,4'-Tetrahydroxyisoflavanone => H2O + Genistein; rate law Michaelis-Menten; recombinant; pH 7.5, 30 °C; concentration(2,5,7,4'-Tetrahydroxyisoflavanone) 1e-05 to 0.0002 M, kcat 0.19 s^-1, kcat/Km(2,5,7,4'-Tetrahydroxyisoflavanone) 620 M^-1 s^-1, Km(2,5,7,4'-Tetrahydroxyisoflavanone) 0.000304 M, concentration(unknown compound) 0.0164 mg/ml